MNXR192488: reaction in the MetaNetX namespace

Reaction: FADH2 + 7-hydroxy-3-isocyanochromen-2-one + 2 H(+) + O2 = paerucumarin + FAD + H2O
Mass and charge balanced.
EC numbers: 1.14.14

The same reaction in each source database:
- MetaCyc RXN-19267: 7-hydroxy-3-isocyanochromen-2-one + dioxygen + FADH2 = paerucumarin + H2O + FAD + H+
